Type: inorganic

Targets:
- AQP3 [AQP3] (inhibitor; pIC50 6.1; human; PMID 22624030)
- AQP7 [AQP7] (inhibitor; human; Effective at 15 μM)

Ligand: Auphen